EC 2.2.1.5: 2-hydroxy-3-oxoadipate synthase

Other names: 2-hydroxy-3-oxoadipate glyoxylate-lyase (carboxylating); 2-hydroxy-3-oxoadipate synthetase; alpha-ketoglutaric-glyoxylic carboligase; oxoglutarate: glyoxylate carboligase
Class: Transferases (EC 2.-.-.-) > Transferring aldehyde or ketonic groups (EC 2.2.-.-) > Transketolases and transaldolases (EC 2.2.1.-)
Reaction catalysed:
- glyoxylate + 2-oxoglutarate + H(+) = 2-hydroxy-3-oxoadipate + CO2
Rhea reactions: glyoxylate + 2-oxoglutarate + H(+) = 2-hydroxy-3-oxoadipate + CO2 (RHEA:14341)
Comments:
- The product decarboxylates to 5-hydroxy-4-oxopentanoate.
- The enzyme can decarboxylate 2-oxoglutarate.
- Acetaldehyde can replace glyoxylate.
- Formerly EC 4.1.3.15.
Cofactors recorded on its proteins: Mg(2+) (13), thiamine diphosphate (13)
Pathways recorded on its proteins:
- Carbohydrate metabolism; tricarboxylic acid cycle; succinate from 2-oxoglutarate (transferase route) (13)
- Carbohydrate metabolism; tricarboxylic acid cycle; succinyl-CoA from 2-oxoglutarate (dehydrogenase route) (13)

Swiss-Prot proteins (13 in 13 organisms):
- Mycobacterium bovis (strain ATCC BAA-935 / AF2122/97): kgd (Q7U0A6)
- Mycobacterium bovis (strain BCG / Pasteur 1173P2): kgd (A1KI36)
- Mycobacterium leprae (strain TN): kgd (Q9CC97)
- Mycobacterium sp. (strain JLS): kgd (A3Q3N5)
- Mycobacterium sp. (strain KMS): kgd (A1UK81)
- Mycobacterium sp. (strain MCS): kgd (Q1B4V6)
- Mycobacterium tuberculosis (strain ATCC 25177 / H37Ra): kgd (A5U1U6)
- Mycobacterium tuberculosis (strain ATCC 25618 / H37Rv): kgd (P9WIS5)
- Mycobacterium tuberculosis (strain CDC 1551 / Oshkosh): kgd (P9WIS4)
- Mycobacterium ulcerans (strain Agy99): kgd (A0PVU7)
- Mycolicibacterium paratuberculosis (strain ATCC BAA-968 / K-10) (Mycobacterium paratuberculosis): kgd (Q73WX4)
- Mycolicibacterium smegmatis (strain ATCC 700084 / mc(2)155) (Mycobacterium smegmatis): kgd (A0R2B1)
- Mycolicibacterium vanbaalenii (strain DSM 7251 / JCM 13017 / BCRC 16820 / KCTC 9966 / NRRL B-24157 / PYR-1) (Mycobacterium vanbaalenii): kgd (A1TDK2)
